Coenzyme A biosynthesis in Malus domestica (Apple) (Pyrus malus)

Class: Cofactor biosynthesis

Sub-pathway: CoA from (R)-pantothenate
Step 3 of 5: Phosphopantothenoylcysteine decarboxylase HAL3, gene HAL3, UniProt A0A498JQK2, EC 4.1.1.36
  N-[(R)-4-phosphopantothenoyl]-L-cysteine + H(+) => (R)-4'-phosphopantetheine + CO2 [RHEA:16793] PMID:32761275
  Cofactors: FMN
  Location: Cell membrane. Cytoplasm
  Function: Involved in plant growth, and promotes salt and osmotic tolerance, probably via coenzyme A (CoA) accumulation and endogenous proline accumulation (PubMed:32761275). Catalyzes the decarboxylation of 4'-phosphopantothenoylcysteine to 4'-phosphopantetheine, a key step in coenzyme A biosynthesis (PubMed:32761275). Required for roots development (PubMed:32761275).
  Evidence for the pathway: by similarity
